Reaction: Liquiritigenin <=> Daidzein
KEGG reaction R06554

Equation
Liquiritigenin <=> Daidzein

Compounds
- Liquiritigenin (C09762, C15H12O4)
- Daidzein (C10208, C15H10O4)

Substrate-product pairs
- Liquiritigenin / Daidzein (RC01548)

Comment
- isoflavone synthase
